Reaction: 1-18:2(9Z,12Z)-2-lysophosphatidylcholine + (4Z,7Z,10Z,13Z,16Z,19Z)-docosahexaenoyl-CoA = Phosphatidylcholine(18:2(9Z,12Z)/22:6(4Z,7Z,10Z,13Z,16Z,19Z)) + CoA
Not balanced or not checked.
Compounds:
- 1-18:2(9Z,12Z)-2-lysophosphatidylcholine (MNXM1091653; biggM:1agpc182)
- (4Z,7Z,10Z,13Z,16Z,19Z)-docosahexaenoyl-CoA (MNXM1104405; chebi:74298), C43H62N7O17P3S, charge -4, SMILES CC/C=C\C/C=C\C/C=C\C/C=C\C/C=C\C/C=C\CCC(=O)SCCNC(=O)CCNC(=O)[C@H](O)C(C)(C)COP(=O)([O-])OP(=O)([O-])OC[C@H]1O[C@@H](N2C=NC3=C2N=CN=C3N)[C@H](O)[C@@H]1OP(=O)([O-])[O-]
- Phosphatidylcholine(18:2(9Z,12Z)/22:6(4Z,7Z,10Z,13Z,16Z,19Z)) (MNXM1093791; biggM:pc182n6226n3)
- CoA (MNXM727276; chebi:57287), C21H32N7O16P3S, charge -4, SMILES CC(C)(COP(=O)([O-])OP(=O)([O-])OC[C@H]1O[C@@H](N2C=NC3=C2N=CN=C3N)[C@H](O)[C@@H]1OP(=O)([O-])[O-])[C@@H](O)C(=O)NCCC(=O)NCCS

The same reaction in each source database:
- BiGG: Coenzyme A + Phosphatidylcholine(18:2(9Z,12Z)/22:6(4Z,7Z,10Z,13Z,16Z,19Z)) = Cervonyl coenzyme A + 1-18:2(9Z,12Z)-2-lysophosphatidylcholine

Names: 2-lysophosphatidylcholine O-acyl transferase (18:2(9Z,12Z)/22:6(4Z,7Z,10Z,13Z,16Z,19Z))

Source identifiers: BiGG LPCAT_LNA_DHA_sn2_c
MetaNetX MNXR159274
